ESR1-NR1H4 complex
Homo sapiens, CORUM

Co-transfection of ESR1 significantly decreases basal as well as CDCA-mediated bile salt export pump (BSEP) transactivation. Estrogen (E2) further significantly decreases BSEP transactivation through a non-classical E2/estrogen receptor alpha (ESR1) transrepressive pathway, directly interacting with FXR (NR1H4).

Synonyms: ESR1-FXR complex
Functions: nucleus; regulation of DNA-templated transcription; response to estradiol; cellular response to hormone stimulus; cellular response to bile acid
Disease: BSEP is responsible for biliary secretion of bile acids, a rate limiting step in the enterohepatic circulation of bile acids and transactivated by nuclear receptor farnesoid x receptor (FXR). Intrahepatic cholestasis of pregnancy (ICP) is the most prevalent disorder among diseases unique to pregnancy and primarily occurs in the third trimester of pregnancy with a hallmark of elevated serum bile acids.
Drugs: Using ChIP and co-immunoprecipitation experiments in HEK293 cells and Huh-7 cells, it was shown that estradiol (E2) increases formation of the ESR1-NR1H4 complex and trans-repression of BSEP expression (PMID: 24729004).
Cell line: Huh-7 cells
Purification: coimmunoprecipitation; chromatin immunoprecipitation assay; bimolecular fluorescence complementation
Reference: PMID 24729004

Subunits (2):
- ESR1 (estrogen receptor 1): Estrogen receptor
- NR1H4 (nuclear receptor subfamily 1 group H member 4): Bile acid receptor
